Leurosidine
KEGG compound C09218
Also called: Vinrosidine

Properties
Formula: C46H58N4O9
Exact mass: 810.4204
Mol weight: 810.97

Classification
Phytochemical compounds > Alkaloids > Alkaloids derived from tryptophan and anthranilic acid > Indole alkaloids

Cross-references
CAS: 15228-71-4
PubChem: 11409
KNApSAcK: C00001743
NIKKAJI: J370.581A
